Possible Mus musculus genes, matched automatically to the figure's text: Mt2, Mt1, Bdnf

Caption: The proposed mechanism demonstrates a diagram of the CREB signaling pathway stimulated by melatonin in HT-22 cells. The effect of melatonin shows Raf-ERK-CREB cascades through the MT1 receptor. Long-term memory formation in the hippocampus is a highly dynamic process through this pathway.
Paper: The Melatonin Signaling Pathway in a Long-Term Memory In Vitro Study. Jin-Young Sung, et al. Molecules. 2018 Apr;23(4):737. PMC6017053, F5
Pathway figure: Proposed mechanism demonstrates a diagram of the CREB signaling pathway stimulated by melatonin in HT-22 cells
